A lipid-related gene of Mus musculus (LIPID MAPS Proteome Database).

Disruption Phenotype: Marked reduction in the numbers of natural killer cells, low levels of Il2rb expression in the precursor hematopoietic stem cells and severe lymphoid hyperplasia in the small intestine. {ECO:0000269 PubMed:15723808}.
Function: May act as an oxidative stress mediator by inhibiting thioredoxin activity or by limiting its bioavailability. Interacts with COPS5 and restores COPS5-induced suppression of CDKN1B stability, blocking the COPS5-mediated translocation of CDKN1B from the nucleus to the cytoplasm. Inhibits the proteasomal degradation of DDIT4, and thereby contributes to the inhibition of the mammalian target of rapamycin complex 1 (mTORC1) (By similarity). Functions as a transcriptional repressor, possibly by acting as a bridge molecule between transcription factors and corepressor complexes, and over-expression will induce G0/G1 cell cycle arrest. Required for the maturation of natural killer cells. Acts as a suppressor of tumor cell growth. {ECO:0000250, ECO:0000269 PubMed:15723808, ECO:0000269 PubMed:15930262}.
Ptm: Ubiquitinated; undergoes polyubiquitination catalyzed by ITCH resulting in proteasomal degradation. {ECO:0000250}.
Similarity: Belongs to the arrestin family. {ECO:0000305}.
Subcellular Location: Cytoplasm {ECO:0000269 PubMed:10843682}.
Subunit: Homodimer; disulfide-linked. Interacts with TXN/thioredoxin through its redox-active site. Interacts with transcriptional repressors ZBTB16, ZBTB32 and HDAC1. Interacts (via C-terminus) with ITCH (via WW domains). Interacts with DDIT4 (By similarity). {ECO:0000250}.
Tissue Specificity: Ubiquitously expressed. {ECO:0000269 PubMed:10843682}.
Reactome pathways: Immune System; Inflammasomes; Nucleotide-binding domain, leucine rich repeat containing receptor (NLR) signaling pathways; The NLRP3 inflammasome
GO function: enzyme inhibitor activity (IDA)
GO process: cell cycle (IEA); cellular response to tumor cell (ISS); keratinocyte differentiation (IEA); negative regulation of catalytic activity (IDA); negative regulation of cell division (ISS); negative regulation of transcription from RNA polymerase II promoter (IGI); platelet-derived growth factor receptor signaling pathway (IMP); positive regulation of apoptotic process (IEA); protein import into nucleus (IMP); regulation of cell proliferation (IEA); response to calcium ion (IEA); response to drug (IEA); response to estradiol (IEA); response to glucose (IEA); response to hydrogen peroxide (IEA); response to mechanical stimulus (IEA); response to oxidative stress (IDA); response to progesterone (IEA); transcription, DNA-templated (IEA)
GO component: cytoplasm (IDA); cytosol (TAS); mitochondrial intermembrane space (IEA); nucleus (IEA)
Domains: Arrestin C-terminal-like domain; Arrestin-like, N-terminal; Immunoglobulin E-set

Together, these records describe Txnip, thioredoxin interacting protein (Mus musculus).